NCKAP5
Organism: Homo sapiens
Identifier: O14513
Protein name: Nck-associated protein 5

Regulation collected from pathway and interaction resources:
- AR (Androgen receptor) regulates transcription of NCKAP5 [HTRIdb; PMID 20610535]
- E2F4 (Transcription factor E2F4) regulates transcription of NCKAP5 [HTRIdb; PMID 17531812]
- Binding partners, no direction known: ABL1 [DOMINO, SPIKE; PMID 17474147]; APC [HINT, SPIKE; PMID 33961781, 20936779]; FYN [DOMINO, SPIKE; PMID 17474147]; NCK1 [DOMINO, HINT, HPRD, SPIKE; PMID 17474147, 33961781, 9344857]

Intercellular roles and location: intracellular